RNA polymerase sigma factor RpoS (rpoS, b2741, UniProt P13445)

Organism: Escherichia coli K-12 MG1655
General function: transcription initiation from bacterial-type RNA polymerase promoter
Specific function: Sigma factors are initiation factors that promote the attachment of RNA polymerase to specific initiation sites and are then released. This sigma factor is the master transcriptional regulator of the stationary phase and the general stress response. Controls, positively or negatively, the expression of several hundred genes, which are mainly involved in metabolism, transport, regulation and stress management.Protects stationary phase cells from killing induced by endoribonuclease MazF.

Gene Ontology:
Function: bacterial-type RNA polymerase core enzyme binding; cytoplasm; DNA binding; response to stress; sequence-specific DNA binding transcription factor activity; sigma factor activity; transcription initiation from bacterial-type RNA polymerase promoter